sn-glycerol-3-phosphate transport system permease protein ugpA (ugpA, b3452, UniProt P10905)

Organism: Escherichia coli K-12 MG1655
Location: Cell inner membrane; Multi-pass membrane protein
General function: Involved in transporter activity
Specific function: Part of the binding-protein-dependent transport system for sn-glycerol-3-phosphate; probably responsible for the translocation of the substrate across the membrane

Metabolites:
Adenosine triphosphate; ADP; Glycerol 2-phosphate; Glycerol 3-phosphate; Glycerophosphocholine; Glycerophosphoglycerol; Glycerophosphoserine; Glycerylphosphorylethanolamine; Hydrogen ion; Phosphate; Sn-Glycero-3-phospho-1-inositol; Water

Gene Ontology:
Component: cell part; membrane
Function: transporter activity
Process: establishment of localization; transport

References:
PMID 9278503, PMID 15919996, PMID 16738553, PMID 3062310, PMID 8041620